Als2 (MGI:MGI:1921268)
GO-CAM causal activity model. Organism: Mus musculus.

Annotated activities:
- Als2 has GTPase activator activity [sequence orthology: GO_REF:0000008]
- Als2 has identical protein binding [sequence orthology: GO_REF:0000008]
- Als2 acts causally upstream of or within endosomal transport (occurs in cerebral cortex; occurs in CNS neuron (sensu Vertebrata)) [mutant phenotype: PMID 16769894]
- Als2 acts causally upstream of or within response to oxidative stress [mutant phenotype: PMID 16107644]
- Als2 acts causally upstream of or within behavioral fear response [mutant phenotype: PMID 16107644]
- Als2 acts causally upstream of or within intracellular protein localization (occurs in pyramidal neuron; occurs in cortical layer III; primary input Gria2) [mutant phenotype: PMID 17093100]
- Als2 acts causally upstream of or within synaptic transmission, glutamatergic (occurs in cortical layer III) [mutant phenotype: PMID 17093100]
- Als2 acts causally upstream of or within endosomal transport (occurs in fibroblast) [mutant phenotype: PMID 16321985]
- Als2 acts causally upstream of or within neuromuscular junction development [mutant phenotype: PMID 16321985]
- Als2 acts causally upstream of or within vesicle organization [direct assay: PMID 16085057]
- Als2 acts causally upstream of or within lysosomal transport [sequence orthology: GO_REF:0000008]
- Als2 acts causally upstream of or within locomotory behavior [mutant phenotype: PMID 16107644]
- Als2 acts causally upstream of or within endosome organization [sequence orthology: GO_REF:0000008]
- Als2 acts causally upstream of or within intracellular protein localization (occurs in spinal cord; occurs in motor neuron; primary input Grip1) [mutant phenotype: PMID 17093100]
- Als2 acts causally upstream of or within protein homooligomerization [sequence orthology: GO_REF:0000008]
- Als2 acts causally upstream of or within receptor recycling (occurs in cerebral cortex; occurs in CNS neuron (sensu Vertebrata)) [mutant phenotype: PMID 17093100]
- Als2 acts causally upstream of or within regulation of GTPase activity [direct assay: PMID 16085057]
- Als2 acts causally upstream of or within endosomal transport (occurs in cerebellum; occurs in granule cell) [mutant phenotype: PMID 16769894]
- Als2 has protein binding; input Grip1 [physical interaction: PMID 17093100]
- Als2 has small GTPase binding [sequence orthology: GO_REF:0000008]
Other statements:
- Als2 (located in centrosome) [sequence orthology: GO_REF:0000008]
- Als2 (located in cytoplasm) [direct assay: PMID 16085057]
- Als2 (located in cytosol) [sequence orthology: GO_REF:0000008]
- Als2 (located in dendritic spine (part of CNS neuron (sensu Vertebrata); part of hippocampus)) [direct assay: PMID 17093100]
- Als2 (located in early endosome) [sequence orthology: GO_REF:0000008]
- Als2 (located in nucleus) [sequence orthology: GO_REF:0000008]
- Als2 (located in postsynaptic density (part of CNS neuron (sensu Vertebrata); part of brain)) [direct assay: PMID 17093100]